ING2 complex

Organism: Homo sapiens

Subunits
AT-rich interactive domain-containing protein 4A (ARID4A, UniProt P29374). Interacts with the viral protein-binding domain of the retinoblastoma protein.
Breast cancer metastasis-suppressor 1 (BRMS1, UniProt Q9HCU9). Transcriptional repressor. Down-regulates transcription activation by NF-kappa-B by promoting the deacetylation of RELA at 'Lys-310'. Promotes HDAC1 binding to promoter regions. Down-regulates expression of anti-apoptotic genes that are controlled by NF-kappa-B. Promotes apoptosis in cells that have inadequate adherence to a substrate, a process called anoikis, and may thereby inhibit metastasis. May be a mediator of metastasis suppression in breast carcinoma.
Breast cancer metastasis-suppressor 1-like protein (BRMS1L, UniProt Q5PSV4). Involved in the histone deacetylase (HDAC1)-dependent transcriptional repression activity. When overexpressed in lung cancer cell line that lacks p53/TP53 expression, inhibits cell growth.
Histone deacetylase 1 (HDAC1, UniProt Q13547), EC 3.5.1.98. Responsible for the deacetylation of lysine residues on the N-terminal part of the core histones (H2A, H2B, H3 and H4). Histone deacetylation gives a tag for epigenetic repression and plays an important role in transcriptional regulation, cell cycle progression and developmental events. Histone deacetylases act via the formation of large multiprotein complexes. Deacetylates SP proteins, SP1 and SP3, and regulates their function. Component of the BRG1-RB1-HDAC1 complex, which negatively regulates the CREST-mediated transcription in resting neurons. Upon calcium stimulation, HDAC1 is released from the complex and CREBBP is recruited, which facilitates transcriptional activation. Deacetylates TSHZ3 and regulates its transcriptional repressor activity. Deacetylates 'Lys-310' in RELA and thereby inhibits the transcriptional activity of NF-kappa-B. Deacetylates NR1D2 and abrogates the effect of KAT5-mediated relieving of NR1D2 transcription repression activity. Component of a RCOR/GFI/KDM1A/HDAC complex that suppresses, via histone deacetylase (HDAC) recruitment, a number of genes implicated in multilineage blood cell development. Involved in CIART-mediated transcriptional repression of the circadian transcriptional activator: CLOCK-ARNTL/BMAL1 heterodimer. Required for the transcriptional repression of circadian target genes, such as PER1, mediated by the large PER complex or CRY1 through histone deacetylation.
Histone deacetylase 2 (HDAC2, UniProt Q92769), EC 3.5.1.98. Forms transcriptional repressor complexes by associating with MAD, SIN3, YY1 and N-COR. Interacts in the late S-phase of DNA-replication with DNMT1 in the other transcriptional repressor complex composed of DNMT1, DMAP1, PCNA, CAF1. Deacetylates TSHZ3 and regulates its transcriptional repressor activity
Inhibitor of growth protein 2 (ING2, UniProt Q9H160). Seems to be involved in p53/TP53 activation and p53/TP53-dependent apoptotic pathways, probably by enhancing acetylation of p53/TP53. Component of a mSin3A-like corepressor complex, which is probably involved in deacetylation of nucleosomal histones. ING2 activity seems to be modulated by binding to phosphoinositides (PtdInsPs).
Histone-binding protein RBBP4 (RBBP4, UniProt Q09028). Core histone-binding subunit that may target chromatin assembly factors, chromatin remodeling factors and histone deacetylases to their histone substrates in a manner that is regulated by nucleosomal DNA. Component of several complexes which regulate chromatin metabolism. These include the chromatin assembly factor 1 (CAF-1) complex, which is required for chromatin assembly following DNA replication and DNA repair; the core histone deacetylase (HDAC) complex, which promotes histone deacetylation and consequent transcriptional repression; the nucleosome remodeling and histone deacetylase complex (the NuRD complex), which promotes transcriptional repression by histone deacetylation and nucleosome remodeling; the PRC2/EED-EZH2 complex, which promotes repression of homeotic genes during development; and the NURF (nucleosome remodeling factor) complex.
Histone-binding protein RBBP7 (RBBP7, UniProt Q16576). Core histone-binding subunit that may target chromatin remodeling factors, histone acetyltransferases and histone deacetylases to their histone substrates in a manner that is regulated by nucleosomal DNA. Component of several complexes which regulate chromatin metabolism. These include the type B histone acetyltransferase (HAT) complex, which is required for chromatin assembly following DNA replication; the core histone deacetylase (HDAC) complex, which promotes histone deacetylation and consequent transcriptional repression; the nucleosome remodeling and histone deacetylase complex (the NuRD complex), which promotes transcriptional repression by histone deacetylation and nucleosome remodeling; and the PRC2/EED-EZH2 complex, which promotes repression of homeotic genes during development; and the NURF (nucleosome remodeling factor) complex.
Histone deacetylase complex subunit SAP130 (SAP130, UniProt Q9H0E3). Acts as a transcriptional repressor. May function in the assembly and/or enzymatic activity of the mSin3A corepressor complex or in mediating interactions between the complex and other regulatory complexes.
Histone deacetylase complex subunit SAP30 (SAP30, UniProt O75446). Involved in the functional recruitment of the Sin3-histone deacetylase complex (HDAC) to a specific subset of N-CoR corepressor complexes. Capable of transcription repression by N-CoR. Active in deacetylating core histone octamers (when in a complex) but inactive in deacetylating nucleosomal histones.
Paired amphipathic helix protein Sin3a (SIN3A, UniProt Q96ST3). Acts as a transcriptional repressor. Corepressor for REST. Interacts with MXI1 to repress MYC responsive genes and antagonize MYC oncogenic activities. Also interacts with MXD1-MAX heterodimers to repress transcription by tethering SIN3A to DNA. Acts cooperatively with OGT to repress transcription in parallel with histone deacetylation. Involved in he control of the circadian rhythms. Required for the transcriptional repression of circadian target genes, such as PER1, mediated by the large PER complex through histone deacetylation.
Sin3 histone deacetylase corepressor complex component SDS3 (SUDS3, UniProt Q9H7L9). Regulatory protein which represses transcription and augments histone deacetylase activity of HDAC1. May have a potential role in tumor suppressor pathways through regulation of apoptosis. May function in the assembly and/or enzymatic activity of the mSin3A corepressor complex or in mediating interactions between the complex and other regulatory complexes.